Possible role of GPCR oligomerization in arrestin-mediated signaling
PMC2366802
